Q8K196
Organism: Mus musculus

Receptors in cell-cell communication lists:
G3X8Y8: listed by OmniPath ligrecextra; stimulation; PMID 18195069